STMN1 (Homo sapiens): relations recorded in PhosphoSitePlus

STMN1 has its phosphorylation controlled by CAMK2A [PMID 7775478, 7925472, 8125092, 8245003, 9271428, 9686569 and 84 more]; CAMK2B [PMID 7775478, 7925472, 8125092, 8245003, 9271428, 9686569 and 84 more]; CAMK4 [PMID 7775478, 7925472, 8125092, 8245003, 9271428, 9686569 and 84 more]; CDK1 [PMID 1737801, 7775478, 7925472, 8125092, 8144611, 8245003 and 116 more]; CDK2 [PMID 1737801, 7775478, 7925472, 8125092, 8144611, 8245003 and 116 more]; MAPK13 [PMID 1737801, 7775478, 7925472, 8125092, 8144611, 8245003 and 116 more]; MAPK3 [PMID 1737801, 7775478, 7925472, 8125092, 8144611, 8245003 and 116 more]; PAK1 [PMID 1737801, 7775478, 7925472, 8125092, 8144611, 8245003 and 112 more]; PRKACA [PMID 7775478, 7925472, 8125092, 8245003, 9271428, 9686569 and 89 more]; PRKCB [PMID 1737801, 7775478, 7925472, 8125092, 8144611, 8245003 and 116 more]; PRKG1 [PMID 7775478, 7925472, 9271428, 9686569, 10913145, 11015208 and 50 more]; RPS6KA3 [PMID 7775478, 7925472, 8125092, 8245003, 9271428, 9686569 and 84 more]; UHMK1 [PMID 1737801, 7775478, 8125092, 8144611, 8245003, 8314790 and 95 more].